Text mining of the figure suggests these Homo sapiens genes: MTOR, HK2, PFKP

Caption: Schematic diagram of the function and mechanisms of Chiglitazar in CML cells. Chiglitazar activates PPARγ and therefore reduces the PKM2 expression. This molecule inhibits the lactate production of IM-resistant CML cells by inhibiting the mTOR signalling pathway. Chiglitazar causes mitochondrial dysfunction to activate the caspase pathway and then induces apoptosis in CML cells
Paper: Chiglitazar diminishes the warburg effect through PPARγ/mTOR/PKM2 and increases the sensitivity of imatinib in chronic myeloid leukemia. Hongpeng Duan, et al. Exp Hematol Oncol. 2024;13(NA). PMC11657277, F9
Pathway figure: Function and mechanisms of Chiglitazar in CML cells
